A human disease entry

Genes:
* ADAMTS18 (ADAM metallopeptidase with thrombospondin type 1 motif 18)

Name of this disease: Microcornea, myopic chorioretinal atrophy, and telecanthus
KEGG disease H02445
Category: Congenital malformation

Microcornea, myopic chorioretinal atrophy, and telecanthus (MMCAT) is a syndrome caused by mutations in ADAMTS18. ADAMTS18 encodes a member of a family of metallo-proteases that are known for their role in extracellular matrix remodeling. It is suggested that ADAMTS18 plays an essential role in early eye development.

Classification:
* Human diseases in ICD-11 classification > 20 Developmental anomalies > Multiple developmental anomalies or syndromes > LD21  Syndromes with eye anomalies as a major feature

Cross-references:
* ICD-11: LD21.Y
* MeSH: C537551
* OMIM: 615458

References:
* Aldahmesh MA et al. The syndrome of microcornea, myopic chorioretinal atrophy, and telecanthus (MMCAT) is caused by mutations in ADAMTS18. Hum Mutat 34:1195-9 (2013) doi:10.1002/humu.22374
* Khan AO. Microcornea with myopic chorioretinal atrophy, telecanthus and posteriorly-rotated ears: a distinct clinical syndrome. Ophthalmic Genet 33:196-9 (2012) doi:10.3109/13816810.2012.681097
